Signed pathway graph from BioCarta. Organism: Homo sapiens.

guanosine 5`-triphosphate activates or gives rise to (+) nucleoside diphosphate; HRAS
EPO/EPO R is a complex of EPOR, EPO
EPO/EPO R/EPO R is a complex of EPOR, EPO/EPO R
EPO/EPO R/EPO R activates or gives rise to (+) SHC/GRB2/SOS-1; PTPN6; STAT5; JAK2; PLCG1
STAT5/STAT5 is a complex of STAT5
STAT5/STAT5 activates or gives rise to (+) STAT5/STAT5
PTPN6 inhibits (-) JAK2
SHC/GRB2/SOS-1 activates or gives rise to (+) HRAS
HRAS activates or gives rise to (+) nucleoside diphosphate

Genes (7): EPO, EPOR, GRB2, HRAS, JAK2, PLCG1, PTPN6

Pathway: epo signaling pathway